Fedratinib
KEGG drug group DG02968

Class:
  Anti-inflammatory
  DG01985  Disease modifying anti-rheumatic drug (DMARD)
  DG02020  JAK inhibitor
  Metabolizing enzyme substrate
  DG01639  CYP2C19 substrate
  DG01633  CYP3A/CYP3A4 substrate
  DG02913  CYP3A4 substrate
  DG03306  FMO substrate
  DG02950  FMO3 substrate

Members:
  D10630  Fedratinib (USAN/INN)
  D11296  Fedratinib hydrochloride (USAN); Fedratinib hydrochloride hydrate (JAN)  <JP/US>

Comment:
  ATC code: L01EJ02
